adenosine-3',5'-cyclic phosphorothioate
Cricetulus griseus, Comparative Toxicogenomics Database, MeSH C016957

Effects on cell and tissue processes:
- adenosine-3',5'-cyclic phosphorothioate inhibits the reaction [Dinoprostone inhibits the reaction [IGF1 results in increased cell chemotaxis]], in CHO Cells (PMID 15377280)
